Risk prediction model of gene signatures in ovarian cancer through bagging of GA-XGBoost models
A risk prediction model of gene signatures in ovarian cancer through bagging of GA-XGBoost models. Yi-Wen Hsiao, et al. J Adv Res. 2021 May;30:113-122. PMC8132202, F4

The top network result from the Ingenuity® Pathway Analysis (IPA®) program. Red molecules represent the respective differentially expressed genes in our dataset, while white molecules indicate the putative genes that may be possibly involved in this network based on the IPA® database. Solid lines infer a direct interaction while dashed lines infer an indirect interaction.

Candidate Homo sapiens genes, from OCR of the figure and alias matching: VAV3, SYTL5, SYTL2, RNASE4, VCAN, PID1, PDGFD, CPE, PCSK5, NRK, OGN, FIGN, NDNF, FNDC1, MSMB, GHR, MFAP4, HIF3A, MEG3, IGFBP4, IGFBP5, INHBA, INPP4B
